(-)-Linalool
KEGG compound C11388
Also called: (R)-(-)-Linalool; (3R)-Linalool

[Properties]
- Formula: C10H18O
- Exact mass: 154.1358
- Mol weight: 154.25

[Reactions]
- Geranyl diphosphate + H2O <=> (-)-Linalool + Diphosphate (R07632, EC 4.2.3.26)
- (-)-Linalool + [Reduced NADPH---hemoprotein reductase] + Oxygen <=> (6E)-8-Hydroxylinalool + [Oxidized NADPH---hemoprotein reductase] + H2O (R09923, EC 1.14.14.84)

[Pathways]
- Monoterpenoid biosynthesis (map00902)
- Biosynthesis of terpenoids and steroids (map01062)
- Biosynthesis of secondary metabolites (map01110)

[Classification]
- Lipids > PR  Prenol lipids > PR01 Isoprenoids > PR0102 C10 isoprenoids (monoterpenes) > PR010201 Acyclic monoterpenoids
- Phytochemical compounds > Terpenoids > Monoterpenoids (C10) > Linear monoterpenes

[Cross-references]
- CAS: 126-91-0
- PubChem: 13562
- LIPIDMAPS: LMPR0102010013
- KNApSAcK: C00003047 C00034888
- NIKKAJI: J9.271A
